# 3-Hydroxy-L-tyrosyl-AMP
KEGG compound C11462
Also called: 3,4-Dihydroxy-L-phenylalanyl-AMP

Properties:
Formula: C19H23N6O10P
Exact mass: 526.1213
Mol weight: 526.39

Cross-references:
PubChem: 13633
ChEBI: 1531
NIKKAJI: J2.774.604G
